3-(2-formyl-6-hydroxy-4-methylphenyl)-8-hydroxy-1,4-dioxonaphthalene-2-carboxylate (cpd23659) in ModelSEED biochemistry

formula C19H11O7, charge -1, mass 352.0; SMILES Cc1cc(O)c(C2=C(C(=O)[O-])C(=O)c3c(O)cccc3C2=O)c(C=O)c1; InChIKey HOPILBBXJLVQDY-UHFFFAOYSA-M

MetaCyc CPD-12957

Formed in:
- H2O [inside] + ATP [inside] + 3-(2-formyl-6-hydroxy-4-methylphenyl)-8-hydroxy-1,4-dioxonaphthalene-2-carboxylate [inside] => ADP [inside] + Phosphate [inside] + H+ [inside] + 3-(2-formyl-6-hydroxy-4-methylphenyl)-8-hydroxy-1,4-dioxonaphthalene-2-carboxylate [outside] (rxn18728, EC 3.6.3.44)
- O2 + Dehydrorabelomycin => H+ + 3-(2-formyl-6-hydroxy-4-methylphenyl)-8-hydroxy-1,4-dioxonaphthalene-2-carboxylate (rxn22292)
Consumed in:
- L-Isoleucine + 3-(2-formyl-6-hydroxy-4-methylphenyl)-8-hydroxy-1,4-dioxonaphthalene-2-carboxylate <=> H2O + CO2 + H+ + Jadomycin A (rxn22293)